Polypeptide chain elongation in Brachyspira hyodysenteriae (strain ATCC 49526 / WA1)

Class: Protein biosynthesis

Member: Elongation factor P, gene efp (BHWA1_02223), UniProt C0QW93
  Location: Cytoplasm
  Function: Involved in peptide bond synthesis. Stimulates efficient translation and peptide-bond synthesis on native or reconstituted 70S ribosomes in vitro. Probably functions indirectly by altering the affinity of the ribosome for aminoacyl-tRNA, thus increasing their reactivity as acceptors for peptidyl transferase.
  Evidence for the pathway: by sequence model
